MNXR199375: reaction in the MetaNetX namespace

Reaction: PLP-D-cycloserine aldimine + H(+) = PLP-D-cycloserine ketimine
Mass and charge balanced.
Compounds:
- PLP-D-cycloserine aldimine (MNXM1559527; metacycM:CPD-24778), C11H11N3O7P, charge -3, SMILES CC1=C(O)C(/C=N/[C@@H]2CON=C2[O-])=C(COP(=O)([O-])[O-])C=N1
- H(+) (MNXM1; mnx:PROTON), H, charge 1, SMILES [H+]
- PLP-D-cycloserine ketimine (MNXM1559528; metacycM:CPD-24779), C11H12N3O7P, charge -2, SMILES CC1=C(O)C(C/N=C2\CO[NH+]=C2[O-])=C(COP(=O)([O-])[O-])C=N1

The same reaction in each source database:
- MetaCyc RXN-22545: PLP-D-cycloserine aldimine + H+ <=> PLP-D-cycloserine ketimine
